semilicoisoflavone B
Homo sapiens, Comparative Toxicogenomics Database, MeSH C554447

Semilicoisoflavone B results in decreased expression of protein:
- BCL2, BCL2L1, BIRC5, CDK2, CDK4, CDK6 (PMID 36901935)

Semilicoisoflavone B results in decreased phosphorylation of protein:
- AKT1, MAPK1, MAPK3, ZSWIM2 (PMID 36901935)

Semilicoisoflavone B results in increased expression of protein:
- BAX, FADD, FAS, TRADD (PMID 36901935)

Semilicoisoflavone B results in increased cleavage of protein:
- CASP3, CASP8, CASP9, PARP1 (PMID 36901935)

Semilicoisoflavone B affects the phosphorylation of protein:
- RAF1 (PMID 36901935)

Interactions in context:
- BIRC5 protein inhibits the reaction [semilicoisoflavone B results in increased cleavage of CASP3 protein] (PMID 36901935)
- BIRC5 protein inhibits the reaction [semilicoisoflavone B results in increased cleavage of PARP1 protein] (PMID 36901935)
- benzyloxycarbonylvalyl-alanyl-aspartyl fluoromethyl ketone inhibits the reaction [semilicoisoflavone B results in increased cleavage of CASP3 protein] (PMID 36901935)
- benzyloxycarbonylvalyl-alanyl-aspartyl fluoromethyl ketone inhibits the reaction [semilicoisoflavone B results in increased cleavage of PARP1 protein] (PMID 36901935)

Effects on cell and tissue processes:
- Acetylcysteine inhibits the reaction [semilicoisoflavone B results in increased apoptotic process], in Mouth, Cell Line, Tumor (PMID 36901935)
- semilicoisoflavone B results in increased apoptotic process, in Mouth, Cell Line, Tumor (PMID 36901935)
- semilicoisoflavone B results in decreased cell population proliferation, in Mouth, Cell Line, Tumor (PMID 36901935)
- semilicoisoflavone B results in decreased cellular metabolic process, in Mouth, Cell Line, Tumor (PMID 36901935)
- [semilicoisoflavone B affects mitotic cell cycle process] which results in decreased G0 to G1 transition, in Mouth, Cell Line, Tumor (PMID 36901935)
- [semilicoisoflavone B affects mitotic cell cycle process] which results in increased G2/M transition of mitotic cell cycle, in Mouth, Cell Line, Tumor (PMID 36901935)
- [semilicoisoflavone B affects regulation of mitochondrial membrane potential] which results in increased membrane depolarization, in Mouth, Cell Line, Tumor, Mitochondria (PMID 36901935)
- semilicoisoflavone B results in increased membrane depolarization, in Mouth, Cell Line, Tumor, Mitochondria (PMID 36901935)
- semilicoisoflavone B affects mitotic cell cycle process, in Mouth, Cell Line, Tumor (PMID 36901935)
- [semilicoisoflavone B affects mitotic cell cycle process] which results in increased mitotic S phase, in Mouth, Cell Line, Tumor (PMID 36901935)
- Acetylcysteine inhibits the reaction [[semilicoisoflavone B results in increased reactive oxygen species metabolic process] which results in increased abundance of Reactive Oxygen Species], in Mouth, Cell Line, Tumor (PMID 36901935)
- semilicoisoflavone B results in increased reactive oxygen species metabolic process, in Mouth, Cell Line, Tumor (PMID 36901935)
- [semilicoisoflavone B results in increased reactive oxygen species metabolic process] which results in increased abundance of Reactive Oxygen Species, in Mouth, Cell Line, Tumor (PMID 36901935)
- semilicoisoflavone B affects regulation of mitochondrial membrane potential, in Mouth, Cell Line, Tumor, Mitochondria (PMID 36901935)
